Hypoxanthine in double-stranded RNA
KEGG compound C22574

Reactions
Adenine in double-stranded RNA + H2O <=> Hypoxanthine in double-stranded RNA + Ammonia (R13080, EC 3.5.4.37)
